Relations of Homo sapiens PECR in HumanCyc, through Pathway Commons
Pathway Commons derived these pairs by rule from the database's reactions. Any PMIDs belong to those reactions, and may not test the pair.

PECR catalyses a step that precedes the step catalysed by PHYH [PMID 9565335, 10811639, 11555634, 15866875, 16186124, 16546181 and 2 more].